Relations of Homo sapiens STK32C in HumanCyc, through Pathway Commons
These relations were computed from reaction records, so a cited paper may support only one of the underlying steps.

STK32C catalyses a step that follows the step catalysed by OGA [PMID 11788610].